Reaction: FADH2 (MNXM1105762) + anthranilate (MNXM188) + O2 (MNXM735438) = FAD (MNXM1364149) + H2O (WATER)
Not balanced or not checked.

The same reaction in each source database:
- ModelSEED: O2 + Anthranilate + FADH2 = H2O + FAD + H+

Names: anthranilate 3-monooxygenase (FAD)
EC numbers: 1.14.14.8 (anthranilate 3-monooxygenase (FAD))
Source identifiers: ModelSEED rxn47943
MetaNetX MNXR187728
